RAV_TRANSCRIPTION_FACTOR_FAMILY
Arabidopsis thaliana, PlantGSEA

RAV Transcription Factor Family

Collection: other

Genes (11):
- ABS2 (AP2/B3-like transcriptional factor family protein)
- AT1G50680 (AP2/B3 transcription factor family protein)
- AT1G51120 (AP2/B3 transcription factor family protein)
- AT3G11580 (AP2/B3-like transcriptional factor family protein)
- DPA4 (AP2/B3-like transcriptional factor family protein)
- EDF3 (ethylene response DNA binding factor 3)
- NGA1 (AP2/B3-like transcriptional factor family protein)
- NGA2 (AP2/B3-like transcriptional factor family protein)
- NGA4 (AP2/B3-like transcriptional factor family protein)
- RAV1 (uncharacterized protein)
- RAV2 (uncharacterized protein)
